pyrenophorol
Homo sapiens, Comparative Toxicogenomics Database, MeSH C509954

Pyrenophorol results in decreased activity of protein:
- TOP2A (PMID 27682608)
